Reaction: CO2 + O-(S-3-oxooctanoylpantetheine-4'-phosphoryl)-L-serine residue + a soluble [acyl-carrier protein] = H(+) + O-(S-hexanoylpantetheine-4'-phosphoryl)-L-serine residue + a malonyl-[acp]
Mass and charge balanced.
Compounds:
- CO2 (MNXM13; chebi:16526), CO2, charge 0, SMILES O=C=O
- O-(S-3-oxooctanoylpantetheine-4'-phosphoryl)-L-serine residue (MNXM728610; chebi:78460), C22H37N3O10PS*2, charge -1, SMILES [*]N[C@@H](COP(=O)([O-])OCC(C)(C)[C@@H](O)C(=O)NCCC(=O)NCCSC(=O)CC(=O)CCCCC)C([*])=O
- a soluble [acyl-carrier protein] (MNXM740695; metacycM:ACP), C14H25N3O8PS*2, charge -1, SMILES [*]N[C@@H](COP(=O)([O-])OCC(C)(C)[C@@H](O)C(=O)NCCC(=O)NCCS)C([*])=O
- H(+) (MNXM1; mnx:PROTON), H, charge 1, SMILES [H+]
- O-(S-hexanoylpantetheine-4'-phosphoryl)-L-serine residue (MNXM728620; chebi:78459), C20H35N3O9PS*2, charge -1, SMILES [*]N[C@@H](COP(=O)([O-])OCC(C)(C)[C@@H](O)C(=O)NCCC(=O)NCCSC(=O)CCCCC)C([*])=O
- a malonyl-[acp] (MNXM731939; metacycM:MALONYL-ACP), C17H26N3O11PS*2, charge -2, SMILES [*]N[C@@H](COP(=O)([O-])OCC(C)(C)[C@@H](O)C(=O)NCCC(=O)NCCSC(=O)CC(=O)[O-])C([*])=O

The same reaction in each source database:
- MetaCyc: a hexanoyl-[acp] + a malonyl-[acp] + H+ => a 3-oxooctanoyl-[acp] + CO2 + a soluble [acyl-carrier protein]

Names: 3-oxo-octanoyl-[acyl-carrier protein] synthase; beta-ketoacyl-[acyl-carrier-protein] synthase II; beta-ketoacyl-[acyl-carrier-protein] synthase I
EC numbers: 2.3.1.179 (beta-ketoacyl-[acyl-carrier-protein] synthase II); 2.3.1.41 (beta-ketoacyl-[acyl-carrier-protein] synthase I)
Source identifiers: MetaCyc RXN-9523
MetaNetX MNXR149061
